Regulon: HcpR regulon
Species: Roseiflexus castenholzii DSM 13941
Database: RegPrecise 3
Biological process: Nitrosative stress response
Effector: Nitric oxide
Regulator family: CRP
Regulator locus tag: Rcas_3897
Regulog: HcpR - Chloroflexia
Regulator type: Transcription factor
Regulation mode: activator
Size: 2 genes in 1 operons
Method: comparative genomics reconstruction; positions are relative to the first gene's start codon

Regulated operons:
- Rcas_3898-Rcas_3899. Site: AACTTGCGCCAGCGCAACGA at -111 (score 6.5). Genes: Rcas_3898: Cytochrome c family protein involved in nitrosative stress; Rcas_3899: hypothetical protein involved in nitrosative stress.
